Olfr463 (MGI:MGI:3030297)
Organism: Mus musculus
Type: Gene Ontology causal activity model

Annotated activities:
- Or4d2 acts causally upstream of or within G protein-coupled receptor signaling pathway [sequence alignment: PMID 14611657]
- Or4d2 acts causally upstream of or within sensory perception of smell [sequence alignment: PMID 14611657]
- Or4d2 has olfactory receptor activity [sequence alignment: PMID 14611657]
Other statements:
- Or4d2 (located in membrane) [sequence alignment: PMID 14611657]